Compound: N(omega)-Hydroxyarginine
KEGG compound C05933
Also called: N(omega)-Hydroxy-L-arginine

[Properties]
  Formula: C6H14N4O3
  Exact mass: 190.1066
  Mol weight: 190.20

[Reactions]
  NADPH + 2 N(omega)-Hydroxyarginine + 2 Oxygen + H+ <=> NADP+ + 2 Nitric oxide + 2 L-Citrulline + 2 H2O (R00111, EC 1.14.13.39)
  L-Arginine + Oxygen + NADPH + H+ <=> N(omega)-Hydroxyarginine + NADP+ + H2O (R00558, EC 1.14.13.39)
  L-Arginine + Oxygen + NADH + H+ <=> N(omega)-Hydroxyarginine + NAD+ + H2O (R10107)
  2 N(omega)-Hydroxyarginine + NADH + H+ + 2 Oxygen <=> 2 L-Citrulline + 2 Nitric oxide + NAD+ + 2 H2O (R10108)
  N(omega)-Hydroxyarginine + H2O <=> L-Ornithine + Hydroxyurea (R10466, EC 3.5.3.25)
  L-Arginine <=> N(omega)-Hydroxyarginine (R11033)
  2 L-Arginine + 2 Reduced flavodoxin + 2 Oxygen <=> 2 N(omega)-Hydroxyarginine + 2 Oxidized flavodoxin + 2 H2O (R11712, EC 1.14.14.47)
  2 N(omega)-Hydroxyarginine + Reduced flavodoxin + 2 Oxygen <=> 2 L-Citrulline + 2 Nitric oxide + Oxidized flavodoxin + 2 H2O (R11713, EC 1.14.14.47)

[Pathways]
  Arginine and proline metabolism (map00330)
  Biosynthesis of various antibiotics (map00998)
  Metabolic pathways (map01100)
  Biosynthesis of secondary metabolites (map01110)

[Modules]
  Cycloserine biosynthesis, arginine/serine => cycloserine (M00785)

[Cross-references]
  CAS: 53054-07-2
  PubChem: 8221
  ChEBI: 7101
  PDB-CCD: HAR[PDBj]
  NIKKAJI: J390.553E
